Regulon: LexA regulon
Species: Bifidobacterium gallicum DSM 20093
Database: RegPrecise 3
Biological process: SOS response
Effector: DNA damage
Regulator family: LexA
Regulator locus tag: BIFGAL_00302
Regulog: LexA - Bifidobacteriaceae
Regulator type: Transcription factor
Regulation mode: repressor
Size: 8 genes in 7 operons
Method: comparative genomics reconstruction; positions are relative to the first gene's start codon

Regulated operons:
Operon recA
  Site: TCGAACATTTGTTCGC at -152 (score 5.7)
  recA (BIFGAL_00191): Recombinase A
Operon lhr
  Site: TCGAACATATGAGCGA at -8 (score 5)
  lhr (BIFGAL_01317): Probable ATP-dependent helicase lhr (EC 3.6.1.-)
Operon ruvA-ruvB
  Site: GCGAACATCTGTTCGA at -125 (score 5.8)
  ruvA (BIFGAL_01661): Holliday junction DNA helicase RuvA
  ruvB (BIFGAL_01660): Holliday junction DNA helicase RuvB
Operon lexA
  Sites: TCGAACATTTGTTCGC at -25 (score 5.7); TCGCACATTTGTTCGA at 11 (score 5.6)
  lexA (BIFGAL_00302): SOS-response repressor and protease LexA (EC 3.4.21.88)
Operon rarA
  Site: TCGAACATATGTTCGA at -68 (score 6.3)
  rarA (BIFGAL_01848): Recombination factor protein RarA
Operon uvrA
  Site: TCGAACATGTGTTCGA at -102 (score 6)
  uvrA (BIFGAL_01593): Excinuclease ABC subunit A
Operon dinP1
  Site: TCGAACATATGTTCGA at -8 (score 6.3)
  dinP1 (BIFGAL_01091): DNA polymerase IV (EC 2.7.7.7)
